Polyketide sugar unit biosynthesis in Xanthomonas oryzae
Subsystem of Konduru2020 - Genome-scale metabolic reconstruction and in silico analysis of rice leaf blight pathogen, Xanthomonas oryzae (BioModels MODEL1912100001), a genome-scale metabolic model of Xanthomonas oryzae. It holds 3 reactions and 3 genes.

reaction | equation | compartment | EC | gene rule | PMID
TDPGDH: DTDPglucose 4,6-dehydratase | dTDPglucose → dTDP-4-dehydro-6-deoxy-D-glucose + H2O | cytosol or cell or cytosol | 4.2.1.46 | XOO0792 | -
TDPDRE: DTDP-4-dehydrorhamnose 3,5-epimerase | dTDP-4-dehydro-6-deoxy-D-glucose ⇌ dTDP-4-dehydro-6-deoxy-L-mannose | cytosol or cell or cytosol | 5.1.3.13 | XOO0794 | -
TDPDRR: DTDP-4-dehydrorhamnose reductase | dTDP-4-dehydro-6-deoxy-L-mannose + H+ + Nicotinamide adenine dinucleotide phosphate - reduced → dTDP-L-rhamnose + Nicotinamide adenine dinucleotide phosphate | cytosol or cell or cytosol | 1.1.1.133 | XOO0795 | -